Curated chemical-gene interactions, Comparative Toxicogenomics Database
Organism: Homo sapiens

Interactions in context:
- the compound inhibits the reaction [Tetrachlorodibenzodioxin results in increased expression of CYP1A1 mRNA] (PMID 18451504)

Compound: licopyranocoumarin (MeSH C063348)
